(2E,6E,10E,14E,18E)-lycopapentaene (cpd32722) in ModelSEED biochemistry

formula C40H72, charge 0, mass 553.009; SMILES CC(C)=CCC/C(C)=C/CC/C(C)=C/CC/C(C)=C/CC/C=C(\C)CCC[C@H](C)CCC[C@H](C)CCCC(C)C; InChIKey UKCLJWRKPGPSLL-NGXRMTJOSA-N

MetaCyc CPD-20660

Formed in:
- Donor-H2 + (2E6E,10E,14E,18E,22E)-lycopahexaene <=> Acceptor + (2E,6E,10E,14E,18E)-lycopapentaene (rxn41054)
Consumed in:
- Donor-H2 + (2E,6E,10E,14E,18E)-lycopapentaene <=> Acceptor + (2E,10E,14E,18E)-lycopatetraene (rxn47379)